Type: synthetic organic

Targets:
1. 5-HT2A receptor [HTR2A] (agonist, full agonist; pKi 9.1; human; PMID 15322733)
2. 5-HT2B receptor [HTR2B] (agonist, full agonist; pKi 9.0; human; PMID 15322733)
3. 5-HT2C receptor [HTR2C] (agonist, full agonist; pKi 8.2-9.0; human; PMID 15322733, 10217294)
4. 5-HT7 receptor [HTR7] (agonist, full agonist; pKi 8.0; human; PMID 8397408)

Ligand: (+)-LSD